Pathway figure: Quantitative proteomics revealed energy metabolism pathway alterations in human epithelial ovarian carcinoma and their regulation by the antiparasite drug ivermectin: data interpretation in the context of 3P medicine
Paper: Quantitative proteomics revealed energy metabolism pathway alterations in human epithelial ovarian carcinoma and their regulation by the antiparasite drug ivermectin: data interpretation in the context of 3P medicine. Na Li, et al. EPMA J. 2020 Dec;11(4):661-694. PMC7680500, F6
Text mining of the figure suggests these Homo sapiens genes: CP, C3, C2, STK11, ABCB10, AN, EGFR, COMA, PTEN, CAPS

Caption: IPA analysis revealed that ivermectin was associated with production of ROS and energy metabolism. a Disease and function analysis of ivermectin based on IPA software. b Biomolecular networks analysis of ivermectin based on IPA software showed that ivermectin regulated PKM. c Biomolecular networks analysis of ivermectin based on IPA software showed that ivermectin regulated OGDHL. d Biomolecular networks analysis of ivermectin based on IPA software showed that ivermectin regulated ND2. e Biomolecular networks analysis of ivermectin based on IPA software showed that ivermectin regulated ND5. f Biomolecular networks analysis of ivermectin based on IPA software showed that ivermectin regulated UQCRH. IPA, Ingenuity Pathway Analysis; ROS, reactive oxygen species; PKM, pyruvate kinase muscle; OGDHL, oxoglutarate dehydrogenase L; ND2, mitochondrially encoded NADH dehydrogenase 2; ND5, mitochondrially encoded NADH dehydrogenase 5; UQCRH, ubiquinol-cytochrome c reductase hinge protein
